MNXR100998: Lactate dehydrogenase

Reaction: Menaquinol 8 + Dihydrolipoyl carrier protein LarG + 2 pyruvate = MK-8 + 2 (R)-lactate + Lipoyl carrier protein LarG
Not balanced or not checked.
Compounds:
- Menaquinol 8 (MNXM1368769; biggM:mql8), C51H74O2, charge 0, SMILES CC(C)=CCCC(C)=CCCC(C)=CCCC(C)=CCCC(C)=CCCC(C)=CCCC(C)=CCCC(C)=CCC1=C(O)C2=C(C=CC=C2)C(O)=C1C
- Dihydrolipoyl carrier protein LarG (MNXM147469; biggM:dhlplarg)
- pyruvate (MNXM23; chebi:15361), C3H3O3, charge -1, SMILES CC(=O)C(=O)[O-]
- MK-8 (MNXM1370053; chebi:205208), C51H72O2, charge 0, SMILES CC(C)=CCCC(C)=CCCC(C)=CCCC(C)=CCCC(C)=CCCC(C)=CCCC(C)=CCCC(C)=CCC1=C(C)C(=O)C2=C(C=CC=C2)C1=O
- (R)-lactate (MNXM1371362; chebi:16004), C3H5O3, charge -1, SMILES C[C@@H](O)C(=O)[O-]
- Lipoyl carrier protein LarG (MNXM147500; biggM:lplarg)

The same reaction in each source database:
- BiGG LACD (Lactate dehydrogenase): 2 D-Lactate + Menaquinone 8 + Lipoyl carrier protein LarG = Menaquinol 8 + 2 Pyruvate + Dihydrolipoyl carrier protein LarG
